Organism: Salmonella paratyphi A (strain AKU_12601)

Sub-pathway: L-lactaldehyde and glycerone phosphate from L-fucose
Step 1 of 3: L-fucose isomerase, gene fucI (SSPA2646), UniProt B5BF31, EC 5.3.1.25
  L-fucose = L-fuculose [RHEA:17233]
  Cofactors: Mn(2+)
  Location: Cytoplasm
  Evidence for the pathway: by sequence model

Pathway: L-fucose degradation (carbohydrate degradation) in Salmonella paratyphi A (strain AKU_12601).
